One subsystem of iAM_Pk459, a genome-scale metabolic model of Plasmodium knowlesi strain H: 1 reaction and 1 gene.
The model file names no subsystems; reactions are grouped by the subsystem or pathway that their identifiers have in BiGG, VMH, KEGG or MetaCyc, so a group may be only a fragment of its pathway.

reaction | equation | compartment | EC | gene rule | PMID
Acetoacetyl CoA reductase | Acetoacetyl-CoA + H+ + Nicotinamide adenine dinucleotide phosphate - reduced ⇌ (R)-3-Hydroxybutyryl-CoA + Nicotinamide adenine dinucleotide phosphate | cytosol | 1.1.1.36 | PKNH_1123700 | -

Subsystem: PHB byosynthesis